D-lactate dehydrogenase (acceptor)
Rhea reaction RHEA:15089

Enzyme classification: EC 1.1.99.6, D-lactate dehydrogenase (acceptor)
Equation: (R)-lactate + A = pyruvate + AH2
Participants:
- (R)-lactate: CHEBI:16004; formula C3H5O3, charge -1; SMILES C[C@@H](O)C(=O)[O-]
- A [hydrogen acceptor]: CHEBI:13193; formula R, charge 0; SMILES *
- pyruvate: CHEBI:15361; formula C3H3O3, charge -1; SMILES CC(=O)C(=O)[O-]
- AH2 [hydrogen donor]: CHEBI:17499; formula H2R, charge 0; SMILES [H]*[H]
Reaction SMILES (left to right): C[C@@H](O)C(=O)[O-].*>>CC(=O)C(=O)[O-].[H]*[H]
Status: approved, chemically balanced.
Gene Ontology function: GO:0047809 D-lactate dehydrogenase activity
Cross-references: MetaCyc D-2-HYDROXY-ACID-DEHYDROGENASE-RXN; KEGG R00297
Specific form of: a (2R)-2-hydroxycarboxylate + A = a 2-oxocarboxylate + AH2 (RHEA:23664)
General form of 5 reaction(s):
- (R)-lactate + 2 Fe(III)-[cytochrome c] = 2 Fe(II)-[cytochrome c] + pyruvate + 2 H(+) (RHEA:13521)
- (R)-lactate + NAD(+) = pyruvate + NADH + H(+) (RHEA:16369)
- (R)-lactate + a quinone = a quinol + pyruvate (RHEA:51468)
- (R)-lactate + NADP(+) = pyruvate + NADPH + H(+) (RHEA:62968)
- (R)-lactate + FAD + H(+) = FADH2 + pyruvate (RHEA:82479)

Enzymes curated in Swiss-Prot (8 proteins, 5 organisms):
- Anaerostipes hadrus: CL2_23160, D-lactate dehydrogenase (D4MUV9; experimental; PMID:34555022)
- Archaeoglobus fulgidus (strain ATCC 49558 / DSM 4304 / JCM 9628 / NBRC 100126 / VC-16): dld, D-lactate dehydrogenase (O29853; physiological direction left-to-right; experimental; PMID:10601217)
- Escherichia coli (strain K12): glcD, Glycolate oxidase subunit GlcD (P0AEP9; experimental; PMID:4557653); glcE, Glycolate oxidase subunit GlcE (P52073; experimental; PMID:4557653); glcF, Glycolate oxidase iron-sulfur subunit (P52074; experimental; PMID:4557653)
- Bacillus subtilis (strain 168): glcF, Probable glycolate oxidase iron-sulfur subunit (P94534; by similarity); glcD, Glycolate oxidase subunit GlcD (P94535; by similarity)
- Escherichia coli O6:H1 (strain CFT073 / ATCC 700928 / UPEC): glcD, Glycolate oxidase subunit GlcD (P0AEQ0; by similarity)

Literature: PMID:10601217, PMID:34555022
